Published model iPP668: Fatty acid synthesis
Organism: an organism that the file does not name
1 reaction.
The model file names no subsystems; reactions are grouped by the subsystem or pathway that their identifiers have in BiGG, VMH, KEGG or MetaCyc, so a group may be only a fragment of its pathway.

1. Acetyl Coa carboxylase  mitochondrial (ACCOACrm), EC 6.4.1.2
   accoa + atp + hco3 ⇌ adp + h + malcoa + pi  (mitochondria)